Hydroxyspheroidenone (cpd14635) in ModelSEED biochemistry

formula C41H60O3, charge 0, mass 600.0; SMILES COC(C)(C)C(=O)/C=C/C(C)=C/C=C/C(C)=C/C=C/C(C)=C/C=C/C=C(C)/C=C/C=C(\C)CC/C=C(\C)CCCC(C)(C)O; InChIKey RUIGAJAIJJUKFM-PZWPVEARSA-N

KEGG C15905; MetaCyc CPD-17308

Formed in:
- O2 + Hydroxyspheroidene => H2O + Hydroxyspheroidenone (rxn07369, EC 1.-.-.-)
- H2O + Spheroidenone <=> Hydroxyspheroidenone (rxn07370, EC 4.2.1.131)